Enzyme: mycoredoxin-dependent peroxiredoxin
EC 1.11.1.29
Class: Oxidoreductases > Acting on a peroxide as acceptor > Peroxidases
Systematic name: mycoredoxin:hydroperoxide oxidoreductase
Also called: ahpE (gene name)

## Reaction
* mycoredoxin + ROOH = mycoredoxin disulfide + H2O + ROH

## Substrates
* mycoredoxin; ROOH

## Products
* mycoredoxin disulfide; H2O; ROH

## Comment
* Peroxiredoxins (Prxs) are a ubiquitous family of antioxidant proteins. They can be divided into three classes: typical 2-Cys, atypical 2-Cys and 1-Cys peroxiredoxins [1]. The peroxidase reaction comprises two steps centred around a redox-active cysteine called the peroxidatic cysteine. All three peroxiredoxin classes have the first step in common, in which the peroxidatic cysteine attacks the peroxide substrate and is oxidized to S-hydroxycysteine (a sulfenic acid) (see {single/111115a::mechanism}). The second step of the peroxidase reaction, the regeneration of cysteine from S-hydroxycysteine, distinguishes the three peroxiredoxin classes. For typical 2-Cys Prxs, in the second step, the peroxidatic S-hydroxycysteine from one subunit is attacked by the 'resolving' cysteine located in the C-terminus of the second subunit, to form an intersubunit disulfide bond, which is then reduced by one of several cell-specific thiol-containing reductants completing the catalytic cycle. In the atypical 2-Cys Prxs, both the peroxidatic cysteine and its resolving cysteine are in the same polypeptide, so their reaction forms an intrachain disulfide bond. The 1-Cys Prxs conserve only the peroxidatic cysteine, so its regeneration involves direct interaction with a reductant molecule. Mycoredoxin-dependent enzymes are found in Mycobacteria. Following the reduction of the substrate, the sulfenic acid derivative of the peroxidatic cysteine forms a protein mixed disulfide with the N-terminal cysteine of mycoredoxin, which is then reduced by the C-terminal cysteine of mycoredoxin, restoring the peroxiredoxin to active state and resulting in an intra-protein disulfide in mycoredoxin. The disulfide is eventually reduced by mycothiol.

## Orthologs
* mycoredoxin-dependent peroxiredoxin (ahpE, K24120)

## History
* EC 1.11.1.29 created 1983 as EC 1.11.1.15, part transferred 2020 to EC 1.11.1.29

## References
* Wood ZA et al. Structure, mechanism and regulation of peroxiredoxins. Trends Biochem Sci 28:32-40 (2003) PMID:12517450
* Hugo M et al. Thiol and sulfenic acid oxidation of AhpE, the one-cysteine peroxiredoxin from Mycobacterium tuberculosis: kinetics, acidity constants, and conformational dynamics. Biochemistry 48:9416-26 (2009) PMID:19737009
* Hugo M et al. Mycothiol/mycoredoxin 1-dependent reduction of the peroxiredoxin AhpE from Mycobacterium tuberculosis. J Biol Chem 289:5228-39 (2014) PMID:24379404
* Kumar A et al. Redox chemistry of Mycobacterium tuberculosis alkylhydroperoxide reductase E (AhpE): Structural and mechanistic insight into a mycoredoxin-1 independent reductive pathway of AhpE via mycothiol. Free Radic Biol Med 97:588-601 (2016) PMID:27417938
* Pedre B et al. The active site architecture in peroxiredoxins: a case study on Mycobacterium tuberculosis AhpE. Chem Commun (Camb) 52:10293-6 (2016) PMID:27471753
